Organism: Mus musculus

Ligands in cell-cell communication lists:
1. Vcan (Versican core protein): listed by Baccin 2020; ecm ligand; curators' verdict: correct; PMID 16045811

Receptor: CD44